EC 2.6.1.31: pyridoxamine--oxaloacetate transaminase

Other names: Pyridoxamine--oxaloacetate aminotransferase
Class: Transferases (EC 2.-.-.-) > Transferring nitrogenous groups (EC 2.6.-.-) > Transaminases (EC 2.6.1.-)
Reaction catalysed:
- pyridoxamine + oxaloacetate = pyridoxal + L-aspartate
Rhea reactions: pyridoxamine + oxaloacetate = pyridoxal + L-aspartate (RHEA:10844)
